Organism: Escherichia coli K-12 MG1655
Location: Cell inner membrane; Multi-pass membrane protein
General function: Involved in nucleotide binding

Gene Ontology:
Component: cell part; integral to membrane; intrinsic to membrane; membrane; membrane part
Function: active transmembrane transporter activity; adenyl nucleotide binding; adenyl ribonucleotide binding; ATP binding; ATPase activity; ATPase activity, coupled to transmembrane movement of substances; binding; catalytic activity; hydrolase activity; hydrolase activity, acting on acid anhydrides; hydrolase activity, acting on acid anhydrides, in phosphorus-containing anhydrides; nucleoside binding; nucleoside-triphosphatase activity; nucleotide binding; P-P-bond-hydrolysis-driven transmembrane transporter activity; primary active transmembrane transporter activity; purine nucleoside binding; pyrophosphatase activity; transmembrane transporter activity; transporter activity
Process: establishment of localization; transmembrane transport; transport

References:
PMID 9097039, PMID 9278503, PMID 15919996, PMID 16738553, PMID 9116051

Protein: Inner membrane ABC transporter ATP-binding protein yddA (yddA, b1496, UniProt P31826); also called CDS102